Organism: Homo sapiens

Regulation collected from pathway and interaction resources:
- Binding partners, no direction known: EPS8 [HPRD, SPIKE; PMID 16189514]; TMCC3 [HINT, HuRI, IntAct; PMID 33961781, 32296183]

Intercellular roles and location: transmembrane, transmembrane predicted

Target: TEX28P2
Identifier: O15482
Protein name: Testis-specific protein TEX28